Organism: Caenorhabditis elegans

Member: Probable medium-chain specific acyl-CoA dehydrogenase 10, mitochondrial, gene acdh-10, UniProt Q22347, EC 1.3.8.7
  a medium-chain 2,3-saturated fatty acyl-CoA + oxidized [electron-transfer flavoprotein] + H(+) = a medium-chain (2E)-enoyl-CoA + reduced [electron-transfer flavoprotein] [RHEA:14477]
  Cofactors: FAD
  Location: Mitochondrion matrix

Pathway: mitochondrial fatty acid beta-oxidation (lipid metabolism) in Caenorhabditis elegans.
